Curated chemical-gene interactions, Comparative Toxicogenomics Database
Organism: Bos taurus

The compound results in increased expression of mRNA:
- MT1E (PMID 21467742)

Compound: Cilostazol (MeSH D000077407)
